# nmt2, N-myristoyltransferase 2 (Danio rerio)

Lipid-related gene in the LIPID MAPS Proteome Database (LMP012021). Gene ID 556483. UniProt H2ZRH9.

Synonyms: NMT 2; fb40e03; wu:fb40e03
Catalytic Activity: Tetradecanoyl-CoA + glycylpeptide = CoA + N- tetradecanoylglycylpeptide.
Function: Adds a myristoyl group to the N-terminal glycine residue of certain cellular proteins.
Similarity: Belongs to the NMT family.
Subcellular Location: Cytoplasm .
GO function: glycylpeptide N-tetradecanoyltransferase activity (IEA)
GO process: N-terminal protein myristoylation (IEA)
GO component: cytoplasm (IEA)
Domains: Acyl-CoA N-acyltransferase; Myristoyl-CoA:protein N-myristoyltransferase; Myristoyl-CoA:protein N-myristoyltransferase, C-terminal; Myristoyl-CoA:protein N-myristoyltransferase, N-terminal; Myristoyl-CoA:protein N-myristoyltransferase, conserved site